Organism: Homo sapiens
Type: enzyme
EC: 3.4.19.12
Location: Cytoplasmic
General function: Involved in ubiquitin thiolesterase activity
Specific function: May be catalytically inactive
Domains: UCH (PF00443)

## Associated metabolites
Water

## Gene Ontology
Function: hydrolase activity, acting on ester bonds; catalytic activity; hydrolase activity; thiolester hydrolase activity; ubiquitin thiolesterase activity
Process: metabolic process; catabolic process; macromolecule catabolic process; cellular macromolecule catabolic process; modification-dependent macromolecule catabolic process; modification-dependent protein catabolic process; ubiquitin-dependent protein catabolic process

## References
PMID 14702039, PMID 15815621, PMID 15489334, PMID 14715245

Protein: Ubiquitin carboxyl-terminal hydrolase 40 (gene USP40, UniProt Q9NVE5, HMDBP10117, locus 2q37.1); also called Deubiquitinating enzyme 40, Ubiquitin thiolesterase 40, Ubiquitin-specific-processing protease 40